IRAK2 mediated activation of TAK1 complex

Organism: Homo sapiens
Source: Reactome R-HSA-937042

Parent pathway: MyD88 cascade initiated on plasma membrane; MyD88:MAL(TIRAP) cascade initiated on plasma membrane

Although IRAK-1 was originally thought to be a key mediator of TRAF6 activation in the IL1R/TLR signaling (Dong W et al. 2006), recent studies showed that IRAK-2, but not IRAK-1, led to TRAF6 polyubiquitination (Keating SE et al 2007). IRAK-2 loss-of-function mutants, with mutated TRAF6-binding motifs, could no longer activate NF-kB and could no longer stimulate TRAF-6 ubiquitination (Keating SE et al 2007). Furthermore, the proxyvirus protein A52 - an inhibitor of all IL-1R/TLR pathways to NF-kB activation, was found to interact with both IRAK-2 and TRAF6, but not IRAK-1. Further work showed that A52 inhibits IRAK-2 functions, whereas association with TRAF6 results in A52-induced MAPK activation. The strong inhibition effect of A52 was also observed on the TLR3-NFkB axis and this observation led to the discovery that IRAK-2 is recruited to TLR3 to activate NF-kB (Keating SE et al 2007). Thus, A52 possibly inhibits MyD88-independent TLR3 pathways to NF-kB via targeting IRAK-2 as it does for other IL-1R/TLR pathways, although it remains unclear how IRAK-2 is involved in TLR3 signaling.
IRAK-2 was shown to have two TRAF6 binding motifs that are responsible for initiating TRAF6 signaling transduction (Ye H et al 2002).
Evidence (PubMed): 16831874, 21606490, 12140561, 17878161

Steps in order:

Reaction 1: IRAK2 induces TRAF6 oligomerization
The mechanism by which IRAK-2 induces TRAF6 E3 ligase activity remains to be deciphered, but one possibility is that IRAK-2 may direct TRAF6 oligomerization.
Equation: TRAF6:p-IRAK2 [plasma membrane] + 2 TRAF6 [cytosol] → p-IRAK2:oligo-TRAF6 [plasma membrane]
Where:
  TRAF6:p-IRAK2 = complex of p-IRAK2, TRAF6
  p-IRAK2: with phosphorylated residue
  p-IRAK2:oligo-TRAF6 = complex of TRAF6:p-IRAK2, 2 TRAF6
Evidence (PubMed): 17878161
Follows, from another pathway: Dissociation of hp-IRAK1:TRAF6 or IRAK2:TRAF6-oligomer from the activated TLR5 or 10:oligo-Myd88:p-IRAK4 complex (in MyD88 cascade initiated on plasma membrane); Dissociation of hp-IRAK1:TRAF6 from the activated TLR:oligo-Myd88:TIRAP:p-IRAK4 complex (in MyD88:MAL(TIRAP) cascade initiated on plasma membrane)
Followed by: step 2

Reaction 2: Auto ubiquitination of oligo-TRAF6 bound to p-IRAK2
TRAF6 possesses ubiquitin ligase activity and undergoes K-63-linked auto-ubiquitination after its oligomerization. In the first step, ubiquitin is activated by an E1 ubiquitin activating enzyme. The activated ubiquitin is transferred to a E2 conjugating enzyme (a heterodimer of proteins Ubc13 and Uev1A) forming the E2-Ub thioester. Finally, in the presence of ubiquitin-protein ligase E3 (TRAF6, a RING-domain E3), ubiquitin is attached to the target protein (TRAF6 on residue Lysine 124) through an isopeptide bond between the C-terminus of ubiquitin and the epsilon-amino group of a lysine residue in the target protein. In contrast to K-48-linked ubiquitination that leads to the proteosomal degradation of the target protein, K-63-linked polyubiquitin chains act as a scaffold to assemble protein kinase complexes and mediate their activation through proteosome-independent mechanisms. This K63 polyubiquitinated TRAF6 activates the TAK1 kinase complex.
Equation: p-IRAK2:oligo-TRAF6 [plasma membrane] + 9 ubiquitin [cytosol] → p-IRAK2:K63-linked pUb oligo-TRAF6 [plasma membrane]
Catalyst: p-IRAK2:oligo-TRAF6 [plasma membrane], ubiquitin-protein transferase activity (active unit: TRAF6) (EC 6.3.2.19)
Where:
  ubiquitin = any of RPS27A(1-76), UBA52(1-76), UBB(1-76), UBB(77-152), UBB(153-228), UBC(1-76), UBC(77-152), UBC(153-228), UBC(229-304), UBC(305-380), UBC(381-456), UBC(457-532), UBC(533-608), UBC(609-684)
  p-IRAK2:K63-linked pUb oligo-TRAF6 = complex of p-IRAK2, 3 K63polyUb-TRAF6
  K63polyUb-TRAF6: with ubiquitinylated lysine at 124
Evidence (PubMed): 17135271
Followed by: step 4, step 3

Reaction 3: Activated TRAF6 synthesizes unanchored polyubiquitin chains
Polyubiquitinated TRAF6 (as E3 ubiquitin ligase) generates free K63 -linked polyubiquitin chains that non-covalently associate with ubiquitin receptors of TAB2/TAB3 regulatory proteins of the TAK1 complex, leading to the activation of the TAK1 kinase.
Equation: ubiquitin → K63polyUb
Location: cytosol
Catalyst: p-IRAK2:K63-linked pUb oligo-TRAF6 [plasma membrane], ubiquitin-protein transferase activity (active unit: K63polyUb-TRAF6) (EC 6.3.2.19)
Evidence (PubMed): 19675569
Followed by: step 4

Reaction 4: Activated TRAF6:p-IRAK2 interacts with TAK1 complex
TAK1-binding protein 2 (TAB2) and/or TAB3, as part of a complex that also contains TAK1 and TAB1, binds polyubiquitinated TRAF6. The TAB2 and TAB3 regulatory subunits of the TAK1 complex contain C-terminal Npl4 zinc finger (NZF) motifs that recognize with Lys63-pUb chains (Kanayama et al. 2004). The recognition mechanism is specific for Lys63-linked ubiquitin chains (Kulathu Y et al 2009). TAK1 can be activated by unattached Lys63-polyubiquitinated chains when TRAF6 has no detectable polyubiquitination (Xia et al. 2009) and thus the synthesis of these chains by TRAF6 may be the signal transduction mechanism.
As a de-ubiquitinating/de-ISGylating enzyme, severe acute respiratory syndrome coronavirus type 1 (SARS-CoV-1) 1a-encoded papain-like protease (PLPro or nsp3) antagonizes the host type I interferon (IFN) response by removing Lys63-linked ubiquitin chains of TRAF3 and TRAF6 (Li SW et al. 2016).
Equation: 3 TAK1 complex [cytosol] + p-IRAK2:K63-linked pUb oligo-TRAF6 [plasma membrane] + 3 K63polyUb [cytosol] → p-IRAK2:K63-linked pUb oligo-TRAF6:free K63 pUb:TAK1 complex [plasma membrane]
Where:
  TAK1 complex = complex of TAB2,TAB3, TAB1, MAP3K7
  TAB2,TAB3 = any of TAB2, TAB3
  p-IRAK2:K63-linked pUb oligo-TRAF6:free K63 pUb:TAK1 complex = complex of 3 TAK1 complex, p-IRAK2:K63-linked pUb oligo-TRAF6, 3 K63polyUb
Evidence (PubMed): 19675569, 15327770, 10882101, 19935683, 27164085
Followed by: step 5

Reaction 5: Auto phosphorylation of TAK1 bound to p-IRAK2:pUb oligo-TRAF6: free K63 pUb:TAB1:TAB2/TAB3
The TAK1 complex consists of Transforming growth factor-beta (TGFB)-activated kinase (TAK1) and TAK1-binding protein 1 (TAB1), TAB2 and TAB3. TAK1 requires TAB1 for its kinase activity (Shibuya et al. 1996, Sakurai et al. 2000). TAB1 promotes TAK1 autophosphorylation at the kinase activation lobe, probably through an allosteric mechanism (Brown et al. 2005, Ono et al. 2001). The TAK1 complex is regulated by polyubiquitination. Binding of TAB2 and TAB3 to Lys63-linked polyubiquitin chains leads to the activation of TAK1 by an uncertain mechanism. Binding of multiple TAK1 complexes to the same polyubiquitin chain may promote oligomerization of TAK1, facilitating TAK1 autophosphorylation and subsequent activation of its kinase activity (Kishimoto et al. 2000). The binding of TAB2/3 to polyubiquitinated TRAF6 may facilitate polyubiquitination of TAB2/3 by TRAF6 (Ishitani et al. 2003), which might result in conformational changes within the TAK1 complex that lead to TAK1 activation. Another possibility is that TAB2/3 may recruit the IKK complex by binding to ubiquitinated NEMO; polyubiquitin chains may function as a scaffold for higher order signaling complexes that allow interaction between TAK1 and IKK (Kanayama et al. 2004).
Equation: 6 ATP [cytosol] + p-IRAK2:K63-linked pUb oligo-TRAF6:free K63 pUb:TAK1 complex [plasma membrane] → 6 ADP [cytosol] + p-IRAK2:K63-linked pUb oligo-TRAF6:free K63-linked pUb:p-TAK1complex [plasma membrane]
Catalyst: p-IRAK2:K63-linked pUb oligo-TRAF6:free K63 pUb:TAK1 complex [plasma membrane], MAP kinase kinase kinase kinase activity (active unit: MAP3K7) (EC 2.7.11)
Where:
  p-IRAK2:K63-linked pUb oligo-TRAF6:free K63-linked pUb:p-TAK1complex = complex of 3 TAB2,TAB3, p-IRAK2:K63-linked pUb oligo-TRAF6, 3 TAB1, 3 p-T184,T187-MAP3K7, 3 K63polyUb
  p-T184,T187-MAP3K7: with O-phospho-L-threonine at 184, O-phospho-L-threonine at 187
Evidence (PubMed): 11323434, 16260493, 8638164, 15327770, 10838074, 16289117, 16186825, 10702308, 14633987
Leads on, in another pathway, to: activated human TAK1 phosphorylates MKK3/MKK6 (in activated TAK1 mediates p38 MAPK activation); Activated TAK1 phosphorylates MKK4/MKK7 (in JNK (c-Jun kinases) phosphorylation and activation mediated by activated human TAK1); Activated TAK1 mediates phosphorylation of the IKK Complex (in SARS-CoV-2 activates/modulates innate and adaptive immune responses)

Members (10): IRAK2, MAP3K7, RPS27A, TAB1, TAB2, TAB3, TRAF6, UBA52, UBB, UBC